Hypoxia regulates other critical pathways that impact tumor progression in a HIF-independent fashion
The impact of O2 availability on human cancer. Jessica A. Bertout, et al. Nat Rev Cancer. ;8(12):967-975. PMC3140692, Figure 3

Hypoxia regulates other critical pathways that impact tumor progression in a HIF-independent fashion. A schematic diagram of signaling pathways which regulate mRNA translation is shown. These include the mTOR pathway and the integrated stress response. Hypoxia influences AMPK and REDD1 activity, which act upstream to inhibit mTOR kinase activity, resulting in a decrease in cap-dependent translation. Hypoxia also inhibits the ER resident kinase PERK, which phosphorylates eIF2α, resulting in global protein synthesis inhibition. While HIFs contribute to mTOR regulation via the induction of REDD1 during chronic hypoxia, all of these pathways can be regulated by O2 deprivation in a HIF-independent manner. Although the mechanisms for mTOR and PERK regulation by changes in O2 remain unclear, they represent important additional therapeutic targets.

Candidate Homo sapiens genes, from OCR of the figure and alias matching: RHEB, TSC2, EIF4E, PML, EIF2A
